References for The Propionicin (Propionicin) Family (TC 9.B.86)
============================================================

Brede, D.A., S. Lothe, Z. Salehian, T. Faye, and I.F. Nes. (2007). Identification of the propionicin F bacteriocin immunity gene (pcfI) and development of a food-grade cloning system for Propionibacterium freudenreichii. Appl. Environ. Microbiol. 73: 7542-7547.
Brede, D.A., T. Faye, O. Johnsborg, I. OdegÄrd, I.F. Nes, and H. Holo. (2004). Molecular and genetic characterization of propionicin F, a bacteriocin from Propionibacterium freudenreichii. Appl. Environ. Microbiol. 70: 7303-7310.